Organism: Capsicum annuum (Capsicum pepper)

Member: Zeaxanthin epoxidase, chloroplastic, UniProt Q96375, EC 1.14.15.21
  all-trans-zeaxanthin + 4 reduced [2Fe-2S]-[ferredoxin] + 2 O2 + 4 H(+) => all-trans-violaxanthin + 4 oxidized [2Fe-2S]-[ferredoxin] + 2 H2O [RHEA:32443] PMID:8910532
  all-trans-zeaxanthin + 2 reduced [2Fe-2S]-[ferredoxin] + O2 + 2 H(+) => all-trans-antheraxanthin + 2 oxidized [2Fe-2S]-[ferredoxin] + H2O [RHEA:24084] PMID:8910532
  all-trans-antheraxanthin + 2 reduced [2Fe-2S]-[ferredoxin] + O2 + 2 H(+) => all-trans-violaxanthin + 2 oxidized [2Fe-2S]-[ferredoxin] + H2O [RHEA:14937] PMID:8910532
  beta-cryptoxanthin + 2 reduced [2Fe-2S]-[ferredoxin] + O2 + 2 H(+) => (5R,6S)-5,6-epoxi-beta-cryptoxanthin + 2 oxidized [2Fe-2S]-[ferredoxin] + H2O [RHEA:49316] PMID:8910532
  Cofactors: FAD
  Location: Plastid, chloroplast membrane; Peripheral membrane protein. Plastid, chloroplast thylakoid membrane; Peripheral membrane protein
  Function: Converts zeaxanthin into antheraxanthin and subsequently violaxanthin. Also acts on beta-cryptoxanthin. Involved in the epoxidation of zeaxanthin.
  Evidence for the pathway: curator inference

Pathway: abscisate biosynthesis (plant hormone biosynthesis) in Capsicum annuum (Capsicum pepper).
